Text mining of the figure suggests these Homo sapiens genes: FGFR1, PTEN, FGFR3, FGFR2, FGFR4, EGFR, ERBB2, ERBB3
Text mining of the figure suggests these Mus musculus genes: Fgfr1, Pten, Fgfr3, Fgfr2, Fgfr4, Egfr, Erbb2, ras, Erbb3

Caption: Potentially targetable genetically altered pathways in advanced bladder cancer. Frequently mutated pathways in advanced bladder cancer include RTKs such as the FGFRs and ErbB receptor groups. Intracellular pathways include the PI3K/Akt/mTOR pathway, the RAS-MAPK signaling pathway, chromatin remodeling, and DNA damage repair. Significant cross-talk exists between the PI3K/Akt/mTOR and RAS-MAPK pathways. Downstream effects of mTOR activation include cell cycle progression and cellular growth; downstream effects of MAPK activation include the regulation of translation, differentiation, and the cell cycle. Figure created with biorender.com (accessed on 22 February 2022).
Paper: Molecularly Targeted Therapy towards Genetic Alterations in Advanced Bladder Cancer. Jonathan Thomas, et al. Cancers (Basel). 2022 Apr;14(7):1795. PMC8997162, F1
Pathway figure: Molecularly Targeted Therapy towards Genetic Alterations in Advanced Bladder Cancer
